Relations of Homo sapiens G3BP1 in PhosphoSitePlus, through Pathway Commons

G3BP1 has its phosphorylation controlled by BTK [PMID 35798143]; CSNK2A1 [PMID 11604510, 12642610, 16565220, 18220336, 18318008, 18452278 and 58 more]; LCK [PMID 15743820, 21394647, 21552520, 23749302, 23874979]; LIMK2 [PMID 11604510, 12642610, 16565220, 18220336, 18318008, 18452278 and 58 more]; SRC [PMID 18452278, 18698806].